Pathway: protein ubiquitination
Organism: Branchiostoma floridae (Florida lancelet) (Amphioxus)

Class: Protein modification

Member: Ubiquitin-conjugating enzyme E2 S, gene BRAFLDRAFT_259979, UniProt C3Z724, EC 2.3.2.23
  S-ubiquitinyl-[E1 ubiquitin-activating enzyme]-L-cysteine + [E2 ubiquitin-conjugating enzyme]-L-cysteine = [E1 ubiquitin-activating enzyme]-L-cysteine + S-ubiquitinyl-[E2 ubiquitin-conjugating enzyme]-L-cysteine.
  Function: Catalyzes the covalent attachment of ubiquitin to other proteins. Acts as an essential factor of the anaphase promoting complex/cyclosome (APC/C), a cell cycle-regulated ubiquitin ligase that controls progression through mitosis. Acts by specifically elongating polyubiquitin chains initiated by the E2 enzyme UBCH10 on APC/C substrates, enhancing the degradation of APC/C substrates by the proteasome and promoting mitotic exit.
  Evidence for the pathway: by sequence model
